MNXR109418: 2,5-dichloro-2,5-cyclohexadiene-1,4-diol:NAD+ oxidoreductase

Reaction: NADH + H(+) + 2,5-dichlorohydroquinone = (1S,4S)-2,5-dichloro-2,5-cyclohexadiene-1,4-diol + NAD(+)
Mass and charge balanced.
Compounds:
- NADH (MNXM10; chebi:57945), C21H27N7O14P2, charge -2, SMILES NC(=O)C1=CN([C@@H]2O[C@H](COP(=O)([O-])OP(=O)([O-])OC[C@H]3O[C@@H](N4C=NC5=C4N=CN=C5N)[C@H](O)[C@@H]3O)[C@@H](O)[C@H]2O)C=CC1
- H(+) (MNXM1; mnx:PROTON), H, charge 1, SMILES [H+]
- 2,5-dichlorohydroquinone (MNXM2915; chebi:27545), C6H4Cl2O2, charge 0, SMILES OC1=CC(Cl)=C(O)C=C1Cl
- (1S,4S)-2,5-dichloro-2,5-cyclohexadiene-1,4-diol (MNXM4960; metacycM:25-DDOL), C6H6Cl2O2, charge 0, SMILES O[C@H]1C=C(Cl)[C@@H](O)C=C1Cl
- NAD(+) (MNXM8; chebi:57540), C21H26N7O14P2, charge -1, SMILES NC(=O)C1=CC=C[N+]([C@@H]2O[C@H](COP(=O)([O-])OP(=O)([O-])OC[C@H]3O[C@@H](N4C=NC5=C4N=CN=C5N)[C@H](O)[C@@H]3O)[C@@H](O)[C@H]2O)=C1
EC numbers: 1.1.-.-; 1.1.1; 1.3.1.-

The same reaction in each source database:
- KEGG R05243 (2,5-dichloro-2,5-cyclohexadiene-1,4-diol:NAD+ oxidoreductase): 2,5-Dichloro-2,5-cyclohexadiene-1,4-diol + NAD+ <=> 2,5-Dichlorohydroquinone + NADH + H+
- MetaCyc LINC-RXN: (1S,4S)-2,5-dichloro-2,5-cyclohexadiene-1,4-diol + NAD+ <=> H+ + 2,5-dichloro-p-quinol + NADH
- Rhea 15741: 2,5-dichlorocyclohexa-2,5-dien-1,4-diol + NAD(+) = 2,5-dichlorohydroquinone + NADH + H(+)
- ModelSEED rxn03557 (2,5-dichloro-2,5-cyclohexadiene-1,4-diol:NAD+ oxidoreductase; R05243): NAD + 2,5-Dichloro-2,5-cyclohexadiene-1,4-diol = NADH + H+ + 2,5-Dichlorohydroquinone
- ModelSEED rxn20042 (LINC-RXN.c): NAD + 2,5-Dichloro-2,5-cyclohexadiene-1,4-diol = NADH + H+ + 2,5-DCHQ
